Relations of Homo sapiens LY96 in PhosphoSitePlus, through Pathway Commons

LY96 has its phosphorylation controlled by LYN [PMID 21918188].